A compound

## Properties
  Formula: C16H14N2O3
  Exact mass: 282.1004
  Mol weight: 282.294

The compound described above: Saphenic acid methyl ester
KEGG compound C12118

## Cross-references
  PubChem: 14265
  ChEBI: 29677
  NIKKAJI: J570.550I
